IDBG-303636: innate immunity interactions
Curated in InnateDB. Organism: Homo sapiens.

- YWHAE interacts with IDBG-303636 (physical association). anti tag coimmunoprecipitation, epithelial cell, embryonic kidney cell line, PMID 20462248